Chamissonin
KEGG compound C09355

Properties
  Formula: C15H20O4
  Exact mass: 264.1362
  Mol weight: 264.32

Classification
  Phytochemical compounds > Terpenoids > Sesquiterpenoids (C15) > Germacrenes

Cross-references
  CAS: 24112-94-5
  PubChem: 11546
  KNApSAcK: C00003228
  NIKKAJI: J16.591C
